Regulator: CD3E
Type: protein
Organism: Homo sapiens
Identifier: P07766
Protein name: T-cell surface glycoprotein CD3 epsilon chain

Targets:
1. CD3E is a component of CD3 (complex). PMID 12507424
2. CD3E up-regulates the activity of NCK1 by relocalization. PMID 12110186